Fatty acid biosynthesis in Phytoplasma australiense

Class: Lipid metabolism

Member: Acyl carrier protein, gene acpP (PA0099), UniProt B1V902
  Location: Cytoplasm
  Function: Carrier of the growing fatty acid chain in fatty acid biosynthesis.
  Evidence for the pathway: by sequence model
